RHEA:18229: glyoxylate reductase

Enzyme classification: EC 1.1.1.26, glyoxylate reductase
Equation: glycolate + NAD(+) = glyoxylate + NADH + H(+)
Left side:
- glycolate: CHEBI:29805; formula C2H3O3, charge -1; SMILES O=C([O-])CO
- NAD(+) [NAD(1−)]: CHEBI:57540; formula C21H26N7O14P2, charge -1; SMILES NC(=O)c1ccc[n+]([C@@H]2O[C@H](COP(=O)([O-])OP(=O)([O-])OC[C@H]3O[C@@H](n4cnc5c(N)ncnc54)[C@H](O)[C@@H]3O)[C@@H](O)[C@H]2O)c1
Right side:
- glyoxylate: CHEBI:36655; formula C2HO3, charge -1; SMILES O=CC(=O)[O-]
- NADH [NADH(2−)]: CHEBI:57945; formula C21H27N7O14P2, charge -2; SMILES NC(=O)C1=CN([C@@H]2O[C@H](COP(=O)([O-])OP(=O)([O-])OC[C@H]3O[C@@H](n4cnc5c(N)ncnc54)[C@H](O)[C@@H]3O)[C@@H](O)[C@H]2O)C=CC1
- H(+) [hydron]: CHEBI:15378; formula H, charge 1; SMILES [H+]
Reaction SMILES (left to right): O=C([O-])CO.NC(=O)C1=CC=C[N+]([C@@H]2O[C@H](COP(=O)([O-])OP(=O)([O-])OC[C@H]3O[C@@H](N4C=NC5=C4N=CN=C5N)[C@H](O)[C@@H]3O)[C@@H](O)[C@H]2O)=C1>>[H]C(=O)C(=O)[O-].NC(=O)C1=CN([C@@H]2O[C@H](COP(=O)([O-])OP(=O)([O-])OC[C@H]3O[C@@H](N4C=NC5=C4N=CN=C5N)[C@H](O)[C@@H]3O)[C@@H](O)[C@H]2O)C=CC1.[H+]
Status: approved, chemically balanced.
Gene Ontology function: GO:0047964 glyoxylate reductase (NADH) activity
Cross-references: MetaCyc GLYCOLATE-REDUCTASE-RXN; KEGG R00717
Specific form of: a primary alcohol + NAD(+) = an aldehyde + NADH + H(+) (RHEA:10736)

Enzymes curated in Swiss-Prot (12 proteins, 12 organisms):
- Saccharomyces cerevisiae (strain ATCC 204508 / S288c) (Baker's yeast): GOR1, Glyoxylate reductase 1 (P53839; physiological direction right-to-left; experimental; PMID:17173333)
- Vitis vinifera (Grape): 2KGR, Glyoxylate/hydroxypyruvate/pyruvate reductase 2KGR (A5CAL1; physiological direction right-to-left; experimental; PMID:31488549)
- Aeropyrum pernix (strain ATCC 700893 / DSM 11879 / JCM 9820 / NBRC 100138 / K1): gyaR, Glyoxylate reductase (Q9YAW4; by sequence model)
- Korarchaeum cryptofilum (strain OPF8): gyaR, Glyoxylate reductase (B1L765; by sequence model)
- Pyrococcus abyssi (strain GE5 / Orsay): gyaR, Glyoxylate reductase (Q9UYR1; by sequence model)
- Pyrococcus furiosus (strain ATCC 43587 / DSM 3638 / JCM 8422 / Vc1): gyaR, Glyoxylate reductase (Q8U3Y2; by sequence model)
- Pyrococcus horikoshii (strain ATCC 700860 / DSM 12428 / JCM 9974 / NBRC 100139 / OT-3): gyaR, Glyoxylate reductase (O58320)
- Thermococcus gammatolerans (strain DSM 15229 / JCM 11827 / EJ3): gyaR, Glyoxylate reductase (C5A1V0; by sequence model)
- Thermococcus kodakarensis (strain ATCC BAA-918 / JCM 12380 / KOD1) (Pyrococcus kodakaraensis (strain KOD1)): gyaR, Glyoxylate reductase (Q5JEZ2; by sequence model)
- Thermococcus litoralis (strain ATCC 51850 / DSM 5473 / JCM 8560 / NS-C): gyaR, Glyoxylate reductase (Q9C4M5; by sequence model)
- Thermococcus onnurineus (strain NA1): gyaR, Glyoxylate reductase (B6YWH0; by sequence model)
- Thermofilum pendens (strain DSM 2475 / Hrk 5): gyaR, Glyoxylate reductase (A1RYE4; by sequence model)

Literature: PMID:38593075, PMID:13061410, PMID:13271335, PMID:31488549
